RAB22A (RAB22A, member RAS oncogene family)
Signalling relations curated in SPIKE. Organism: Homo sapiens.

Member of: Rab GTPases (family)
Interacts with: EEA1 (Y2H) [PMID 17145710]; APPL1 [PMID 17581628]; APPL2 (Y2H) [PMID 16189514]; RABAC1 (IP) [PMID 16189514]